A biochemical reaction

## Equation
Hydrogen sulfide + 6 Oxidized ferredoxin + 3 H2O <=> Sulfite + 6 Reduced ferredoxin + 6 H+

## Compounds
  H2O (C00001, H2O)
  H+ (C00080, H)
  Sulfite (C00094, H2SO3)
  Reduced ferredoxin (C00138)
  Oxidized ferredoxin (C00139)
  Hydrogen sulfide (C00283, H2S)

## Substrate-product pairs
  Sulfite / Hydrogen sulfide (RC00065)

## Pathways
  Sulfur metabolism (map00920)
  Metabolic pathways (map01100)
  Microbial metabolism in diverse environments (map01120)

## Modules
  Assimilatory sulfate reduction, sulfate => H2S (M00176)

This reaction is hydrogen-sulfide:ferredoxin oxidoreductase.
KEGG reaction R00859

## Enzymes
  assimilatory sulfite reductase (ferredoxin) (EC 1.8.7.1)

## Orthologs
  sulfite reductase (ferredoxin) (sir, K00392): Arabidopsis SIR

## Cross-references
  RHEA: 23135
